Subunit: SEPHS2
Organism: Homo sapiens

Complexes listed under this subunit:
1. SEPHS1-SEPHS2-SEPSECS-SECp43 complex: SEPHS1, Trnau1ap, SEPHS2, SEPSECS [CORUM; PMID 28414460]